Schematic model of the canonical HH signaling pathway
The Role of Hedgehog Signaling Pathway in Head and Neck Squamous Cell Carcinoma. Piotr Cierpikowski, et al. Cells. 2023 Aug;12(16). PMC10453169, F2

The schematic model of the canonical HH signaling pathway. On the left side, when there is a lack of HH ligand, the PTCH receptor inhibits SMO, which turns off HH signaling, and GLI is degraded in the proteasome. On the right side, when the HH ligand is present, the PTCH receptor stops inhibition of SMO, which allows GLI to translocate into the nucleus and turn on HH signaling

Automatic matches of the figure's words to Homo sapiens gene names (unchecked): SMO, SUFU, DHH, IHH, SHH
